monoisononylphthalate
Danio rerio, Comparative Toxicogenomics Database, MeSH C471400

Interactions in context:
- [monoethyl phthalate co-treated with monobutyl phthalate co-treated with mono-benzyl phthalate co-treated with mono-(2-ethylhexyl)phthalate co-treated with monoisononylphthalate co-treated with Triclosan co-treated with perfluorohexanesulfonic acid co-treated with perfluorooctanoic acid co-treated with perfluorooctane sulfonic acid] results in increased expression of FABP4A mRNA (PMID 31470313)

Effects on cell and tissue processes:
- [monoethyl phthalate co-treated with monobutyl phthalate co-treated with mono-benzyl phthalate co-treated with mono-(2-ethylhexyl)phthalate co-treated with monoisononylphthalate co-treated with Triclosan co-treated with perfluorohexanesulfonic acid co-treated with perfluorooctanoic acid co-treated with perfluorooctane sulfonic acid] results in increased fat cell proliferation, in Embryo, Nonmammalian, Intra-Abdominal Fat (PMID 31470313)
- [monoethyl phthalate co-treated with monobutyl phthalate co-treated with mono-benzyl phthalate co-treated with mono-(2-ethylhexyl)phthalate co-treated with monoisononylphthalate co-treated with Triclosan co-treated with perfluorohexanesulfonic acid co-treated with perfluorooctanoic acid co-treated with perfluorooctane sulfonic acid] results in decreased metabolic process, in Embryo, Nonmammalian (PMID 31470313)
